# serine/threonine-protein phosphatase 4 regulatory subunit 4
KEGG ortholog K15426
Symbol: PPP4R4

## Functional classification
  KEGG Orthology (KO) > Brite Hierarchies > Protein families: metabolism > Protein phosphatases and associated proteins
  KEGG Orthology (KO) > Brite Hierarchies > Protein families: genetic information processing > DNA repair and recombination proteins
  Protein phosphatases and associated proteins > Protein serine/threonine phosphatases > Phosphoprotein phosphatases (PPPs) > Protein phosphatase-4 > Regulatory subunits
  DNA repair and recombination proteins > Eukaryotic type > DSBR (double strand breaks repair) > HR (homologous recombination) > Protein phosphatase 4

## Genes in model organisms
  Homo sapiens (human): PPP4R4
  Mus musculus (house mouse): Ppp4r4
  Caenorhabditis elegans (nematode): F46C5.6
  Rattus norvegicus (rat): Ppp4r4
  Danio rerio (zebrafish): ppp4r4

## Cross-references
  GO: 0030362

## References
  Chen GI et al. PP4R4/KIAA1622 forms a novel stable cytosolic complex with phosphoprotein phosphatase 4. J Biol Chem 283:29273-84 (2008) PMID:18715871
